Curated chemical-gene interactions, Comparative Toxicogenomics Database
Organism: Homo sapiens

Interactions in context:
- the compound inhibits the reaction [Mustard Gas results in increased degradation of LAMC2 protein] (PMID 18095945)

Effects on cell and tissue processes:
- the compound inhibits the reaction [[Guanosine 5'-O-(3-Thiotriphosphate) co-treated with Tetradecanoylphorbol Acetate] results in increased positive regulation of phospholipase A2 activity], in Blood Platelets (PMID 8928743)
- the compound inhibits the reaction [[[Guanosine 5'-O-(3-Thiotriphosphate) co-treated with Tetradecanoylphorbol Acetate] results in increased positive regulation of phospholipase A2 activity] which results in increased abundance of Arachidonic Acid], in Blood Platelets (PMID 8928743)

Compound: 4-toluenesulfonyl fluoride (MeSH C003614)
